Reaction: NADH + acetyl-CoA + C10:1 fatty acyl-coa = C12:2 fatty acyl-coa, derived from C18:3 + CoA + NAD(+) + H2O
Not balanced or not checked.
Compounds:
- NADH (MNXM10; chebi:57945), C21H27N7O14P2, charge -2, SMILES NC(=O)C1=CN([C@@H]2O[C@H](COP(=O)([O-])OP(=O)([O-])OC[C@H]3O[C@@H](N4C=NC5=C4N=CN=C5N)[C@H](O)[C@@H]3O)[C@@H](O)[C@H]2O)C=CC1
- acetyl-CoA (MNXM1104266; chebi:57288), C23H34N7O17P3S, charge -4, SMILES CC(=O)SCCNC(=O)CCNC(=O)[C@H](O)C(C)(C)COP(=O)([O-])OP(=O)([O-])OC[C@H]1O[C@@H](N2C=NC3=C2N=CN=C3N)[C@H](O)[C@@H]1OP(=O)([O-])[O-]
- C10:1 fatty acyl-coa (MNXM163329; biggM:c101_4Zcoa)
- C12:2 fatty acyl-coa, derived from C18:3 (MNXM163331; biggM:c122_3Z_6Zcoa)
- CoA (MNXM727276; chebi:57287), C21H32N7O16P3S, charge -4, SMILES CC(C)(COP(=O)([O-])OP(=O)([O-])OC[C@H]1O[C@@H](N2C=NC3=C2N=CN=C3N)[C@H](O)[C@@H]1OP(=O)([O-])[O-])[C@@H](O)C(=O)NCCC(=O)NCCS
- NAD(+) (MNXM8; chebi:57540), C21H26N7O14P2, charge -1, SMILES NC(=O)C1=CC=C[N+]([C@@H]2O[C@H](COP(=O)([O-])OP(=O)([O-])OC[C@H]3O[C@@H](N4C=NC5=C4N=CN=C5N)[C@H](O)[C@@H]3O)[C@@H](O)[C@H]2O)=C1
- H2O (WATER; mnx:WATER), H2O, charge 0, SMILES [H]O[H]

The same reaction in each source database:
- BiGG: Acetyl-CoA + H+ + Nicotinamide adenine dinucleotide - reduced + C10:1 fatty acyl-coa = Coenzyme A + H2O H2O + Nicotinamide adenine dinucleotide + C12:2 fatty acyl-coa, derived from C18:3

Names: Beta oxidation of long chain fatty acid

Source identifiers: BiGG FAOXC122_3Z_6Zm, BiGG FAOXC122_3Z_6Zx
MetaNetX MNXR99278
